Text mining of the figure suggests these Homo sapiens genes: LPA, RHOA, RHO, BACE1, APP

Caption: Schematic representation of the role of LPA in AD pathogenesis. LPC is transformed by ATX into LPA, which interacts with GPCRs in the cell membrane. Then, the Rho/RhoA pathway leads to hyperphosphorylation of tau, microtubule disorganization, and actomyosin contraction, ultimately producing neurite retraction. Through the MAPK pathway, BACE1 is overexpressed, cleaving APP and producing Aβ monomers. Abbreviations: AD—Alzheimer’s disease; APP—Amyloid precursor protein; ATX—Autotaxin; BACE1—β-site APP-cleaving enzyme 1 (β-secretase); CREB—Cyclic AMP response element binding protein; GPCRs—G-coupled protein receptors; GSK-3β—Glycogen synthase kinase-3 β; LPA—Lysophosphatidic acid; LPC—Lysophosphatidylcholine; LPE—Lysophosphatidylethanolamine; LPS—Lysophosphatidylserine; MAPK—Mitogen-activated protein kinase; PKC—Protein kinase C
Paper: Unraveling the Role of Autotaxin and Lysophosphatidic Acid in Alzheimer’s Disease: From Molecular Mechanisms to Therapeutic Potential. Jesús García-de Soto, et al. Int J Mol Sci. 2025 Aug;26(15). PMC12346116, F2
Pathway figure: Role of LPA in AD pathogenesis
